Neddylin ligase (FBXO11, SKP1, CUL1, RBX1)

Organism: Homo sapiens

Subunits:
Cullin-1 (CUL1, UniProt Q13616). Core component of multiple cullin-RING-based SCF (SKP1-CUL1-F-box protein) E3 ubiquitin-protein ligase complexes, which mediate the ubiquitination of proteins involved in cell cycle progression, signal transduction and transcription. In the SCF complex, serves as a rigid scaffold that organizes the SKP1-F-box protein and RBX1 subunits. May contribute to catalysis through positioning of the substrate and the ubiquitin-conjugating enzyme. The E3 ubiquitin-protein ligase activity of the complex is dependent on the neddylation of the cullin subunit and exchange of the substrate recognition component is mediated by TIP120A/CAND1. The functional specificity of the SCF complex depends on the F-box protein as substrate recognition component. SCF(BTRC) and SCF(FBXW11) direct ubiquitination of CTNNB1 and participate in Wnt signaling. SCF(FBXW11) directs ubiquitination of phosphorylated NFKBIA. SCF(BTRC) directs ubiquitination of NFKBIB, NFKBIE, ATF4, SMAD3, SMAD4, CDC25A, FBXO5 and probably NFKB2. SCF(SKP2) directs ubiquitination of phosphorylated CDKN1B/p27kip and is involved in regulation of G1/S transition. SCF(SKP2) directs ubiquitination of ORC1, CDT1, RBL2, ELF4, CDKN1A, RAG2, FOXO1A, and probably MYC and TAL1. SCF(FBXW7) directs ubiquitination of cyclin E, NOTCH1 released notch intracellular domain (NICD), and probably PSEN1. SCF(FBXW2) directs ubiquitination of GCM1. SCF(FBXO32) directs ubiquitination of MYOD1. SCF(FBXO7) directs ubiquitination of BIRC2 and DLGAP5. SCF(FBXO33) directs ubiquitination of YBX1. SCF(FBXO1) directs ubiquitination of BCL6 and DTL but does not seem to direct ubiquitination of TP53. SCF(BTRC) mediates the ubiquitination of NFKBIA at 'Lys-21' and 'Lys-22'; the degradation frees the associated NFKB1-RELA dimer to translocate into the nucleus and to activate transcription. SCF(CCNF) directs ubiquitination of CCP110. SCF(FBXL3) and SCF(FBXL21) direct ubiquitination of CRY1 and CRY2. SCF(FBXO9) direct ubiquitination of TTI1 and TELO2. SCF(FBXO10) directs ubiquitination of BCL2.
F-box only protein 11 (FBXO11, UniProt Q86XK2). Substrate recognition component of a SCF (SKP1-CUL1-F-box protein) E3 ubiquitin-protein ligase complex which mediates the ubiquitination and subsequent proteasomal degradation of target proteins, such as DTL/CDT2, BCL6 and PRDM1/BLIMP1. The SCF(FBXO11) complex mediates ubiquitination and degradation of BCL6, thereby playing a role in the germinal center B-cells terminal differentiation toward memory B-cells and plasma cells. The SCF(FBXO11) complex also mediates ubiquitination and degradation of DTL, an important step for the regulation of TGF-beta signaling, cell migration and the timing of the cell-cycle progression and exit. Binds to and neddylates phosphorylated p53/TP53, inhibiting its transcriptional activity. SCF(FBXO11) does not seem to direct ubiquitination of p53/TP53.
E3 ubiquitin-protein ligase RBX1 (RBX1, UniProt P62877), EC 6.3.2.-. E3 ubiquitin ligase component of multiple cullin-RING-based E3 ubiquitin-protein ligase complexes which mediate the ubiquitination and subsequent proteasomal degradation of target proteins, including proteins involved in cell cycle progression, signal transduction, transcription and transcription-coupled nucleotide excision repair. The functional specificity of the E3 ubiquitin-protein ligase complexes depends on the variable substrate recognition components. As a component of the CSA complex promotes the ubiquitination of ERCC6 resulting in proteasomal degradation. Through the RING-type zinc finger, seems to recruit the E2 ubiquitination enzyme, like CDC34, to the complex and brings it into close proximity to the substrate. Probably also stimulates CDC34 autoubiquitination. May be required for histone H3 and histone H4 ubiquitination in response to ultraviolet and for subsequent DNA repair. Promotes the neddylation of CUL1, CUL2, CUL4 and CUL4 via its interaction with UBE2M. Involved in the ubiquitination of KEAP1, ENC1 and KLHL41. In concert with ATF2 and CUL3, promotes degradation of KAT5 thereby attenuating its ability to acetylate and activate ATM.
S-phase kinase-associated protein 1 (SKP1, UniProt P63208). Essential component of the SCF (SKP1-CUL1-F-box protein) ubiquitin ligase complex, which mediates the ubiquitination of proteins involved in cell cycle progression, signal transduction and transcription. In the SCF complex, serves as an adapter that links the F-box protein to CUL1. The functional specificity of the SCF complex depends on the F-box protein as substrate recognition component. SCF(BTRC) and SCF(FBXW11) direct ubiquitination of CTNNB1 and participate in Wnt signaling. SCF(FBXW11) directs ubiquitination of phosphorylated NFKBIA. SCF(BTRC) directs ubiquitination of NFKBIB, NFKBIE, ATF4, SMAD3, SMAD4, CDC25A, FBXO5 and probably NFKB2. SCF(SKP2) directs ubiquitination of phosphorylated CDKN1B/p27kip and is involved in regulation of G1/S transition. SCF(SKP2) directs ubiquitination of ORC1, CDT1, RBL2, ELF4, CDKN1A, RAG2, FOXO1A, and probably MYC and TAL1. SCF(FBXW7) directs ubiquitination of cyclin E, NOTCH1 released notch intracellular domain (NICD), and probably PSEN1. SCF(FBXW2) directs ubiquitination of GCM1. SCF(FBXO32) directs ubiquitination of MYOD1. SCF(FBXO7) directs ubiquitination of BIRC2 and DLGAP5. SCF(FBXO33) directs ubiquitination of YBX1. SCF(FBXO11) directs ubiquitination of BCL6 and DTL but does not seem to direct ubiquitination of TP53. SCF(BTRC) mediates the ubiquitination of NFKBIA at 'Lys-21' and 'Lys-22'; the degradation frees the associated NFKB1-RELA dimer to translocate into the nucleus and to activate transcription. SCF(CCNF) directs ubiquitination of CCP110. SCF(FBXL3) and SCF(FBXL21) direct ubiquitination of CRY1 and CRY2. SCF(FBXO9) direct ubiquitination of TTI1 and TELO2. SCF(FBXO10) direct ubiquitination of BCL2.